Organism: Homo sapiens
Source: PhosphoSitePlus regulatory sites

Modified sites with a known effect (1):
- S516 phosphorylation: SIRPALNsPVERPSS | function: protein degradation; ubiquitination | PMID 28528366

Protein: AMFR (autocrine motility factor receptor)
Protein type: EC 6.3.2.-; EC 6.3.2.19; Endoplasmic reticulum; Ligase; Membrane protein, integral; Membrane protein, multi-pass; Motility/polarity/chemotaxis; Receptor, misc.; UBIQUITIN LIGASE; Ubiquitin conjugating system; Ubiquitin ligase
UniProt: Q9UKV5
